COL15A1 (collagen, type XV, alpha 1)
Signalling relations curated in SPIKE. Organism: Homo sapiens.

Upstream: MIR29C inhibits (-) COL15A1 [Sengupta 2008, PMID 18390668]